# Benzoate + Pyruvate <=> Pyruvophenone + CO2
KEGG reaction R09088

Equation
Benzoate + Pyruvate <=> Pyruvophenone + CO2

Compounds
CO2 (C00011, CO2)
Pyruvate (C00022, C3H4O3)
Benzoate (C00180, C7H6O2)
Pyruvophenone (C17268, C9H8O2)

Substrate-product pairs
Benzoate / Pyruvophenone (RC02493)

Pathways
Biosynthesis of various alkaloids (map00996)
Metabolic pathways (map01100)
Biosynthesis of secondary metabolites (map01110)

Comment
benzoate may be thioesterified (benzoyl-CoA)
